MNXR197986: D-arabinitol dehydrogenase (NADP(+))

Reaction: D-arabinitol (MNXM1018) + NADP(+) (MNXM5) = D-ribulose (MNXM1371690) + H(+) (MNXM1) + NADPH (MNXM738702)
Mass and charge balanced.
Compounds:
- D-arabinitol (MNXM1018; chebi:18333), C5H12O5, charge 0, SMILES OC[C@@H](O)C(O)[C@H](O)CO
- NADP(+) (MNXM5; chebi:58349), C21H25N7O17P3, charge -3, SMILES NC(=O)C1=CC=C[N+]([C@@H]2O[C@H](COP(=O)([O-])OP(=O)([O-])OC[C@H]3O[C@@H](N4C=NC5=C4N=CN=C5N)[C@H](OP(=O)([O-])[O-])[C@@H]3O)[C@@H](O)[C@H]2O)=C1
- D-ribulose (MNXM1371690; chebi:17173), C5H10O5, charge 0, SMILES O=C(CO)[C@H](O)[C@H](O)CO
- H(+) (MNXM1; mnx:PROTON), H, charge 1, SMILES [H+]
- NADPH (MNXM738702; chebi:57783), C21H26N7O17P3, charge -4, SMILES NC(=O)C1=CN([C@@H]2O[C@H](COP(=O)([O-])OP(=O)([O-])OC[C@H]3O[C@@H](N4C=NC5=C4N=CN=C5N)[C@H](OP(=O)([O-])[O-])[C@@H]3O)[C@@H](O)[C@H]2O)C=CC1
EC numbers: 1.1.1.287 (D-arabinitol dehydrogenase (NADP(+)))

The same reaction in each source database:
- MetaCyc RXN-7972: D-arabinitol + NADP+ => D-ribulose + NADPH + H+
- Rhea 11868: D-arabinitol + NADP(+) = D-ribulose + NADPH + H(+)
- SABIO-RK 6500: H+ + NADPH + D-Ribulose = NADP+ + D-Arabitol
